Organism: Homo sapiens

Regulation collected from pathway and interaction resources:
hsa-miR-17-5p targets the mRNA of [this gene product] [miRTarBase; PMID 19734348]
Binding partners, no direction known: TFCP2 [HuRI, IntAct; PMID 25416956, 32296183]

Intercellular roles and location: intracellular

Target: DNAJC27
Identifier: Q9NZQ0
Protein name: DnaJ homolog subfamily C member 27